MNXR105894: Y+LAT2 Utilized transport

Reaction: Na(+) (MNXM27) [side 1] + L-homoserine (MNXM353) [side 1] + L-arginine (MNXM739527) [side 2] = Na(+) (MNXM27) [side 2] + L-homoserine (MNXM353) [side 2] + L-arginine (MNXM739527) [side 1]
Mass and charge balanced. Transport between compartments.

The same reaction in each source database:
- BiGG r1983 (Y+LAT2 Utilized transport): L-Homoserine [cytosol] + Sodium [cytosol] + L-Arginine [extracellular] = L-Arginine [cytosol] + L-Homoserine [extracellular] + Sodium [extracellular]
- VMH r1983: Sodium [extracellular] + L-arginine [cytosol] + L-homoserine [extracellular] => Sodium [cytosol] + L-arginine [extracellular] + L-homoserine [cytosol]
